RHEA:15597: a Fe(III)-siderophore(out) + ATP + H2O = a Fe(III)-siderophore(in) + ADP + phosphate + H(+)

Left side:
- a Fe(III)-siderophore (outside): GENERIC:11342; reactive part Fe(3+) (CHEBI:29034)
- ATP [ATP(4−)]: CHEBI:30616; formula C10H12N5O13P3, charge -4; SMILES Nc1ncnc2c1ncn2[C@@H]1O[C@H](COP(=O)([O-])OP(=O)([O-])OP(=O)([O-])[O-])[C@@H](O)[C@H]1O
- H2O [water]: CHEBI:15377; formula H2O, charge 0; SMILES O
Right side:
- a Fe(III)-siderophore (inside): GENERIC:11342; reactive part Fe(3+) (CHEBI:29034)
- ADP [ADP(3−)]: CHEBI:456216; formula C10H12N5O10P2, charge -3; SMILES Nc1ncnc2c1ncn2[C@@H]1O[C@H](COP(=O)([O-])OP(=O)([O-])[O-])[C@@H](O)[C@H]1O
- phosphate [hydrogenphosphate]: CHEBI:43474; formula HO4P, charge -2; SMILES O=P([O-])([O-])O
- H(+) [hydron]: CHEBI:15378; formula H, charge 1; SMILES [H+]
Reaction SMILES (left to right): [Fe+3].NC1=NC=NC2=C1N=CN2[C@@H]1O[C@H](COP(=O)([O-])OP(=O)([O-])OP(=O)([O-])[O-])[C@@H](O)[C@H]1O.[H]O[H]>>[Fe+3].NC1=NC=NC2=C1N=CN2[C@@H]1O[C@H](COP(=O)([O-])OP(=O)([O-])[O-])[C@@H](O)[C@H]1O.O=P([O-])([O-])O.[H+]
Status: approved, transport across a membrane, chemically balanced.
Cross-references: MetaCyc 3.6.3.34-RXN
General form of 1 reaction(s):
- Fe(III)-petrobactin(out) + ATP + H2O = Fe(III)-petrobactin(in) + ADP + phosphate + H(+) (RHEA:58792)

Enzymes curated in Swiss-Prot (4 proteins, 2 organisms):
- Bacillus anthracis: fpuC, Petrobactin import ATP-binding protein FpuC (Q81LM1; curator inference; PMID:22429808); fpuD, Petrobactin import ATP-binding protein FpuD (Q81V82; curator inference; PMID:22429808); fatE, Petrobactin import ATP-binding protein FatE (Q81XB3; curator inference; PMID:22429808)
- Bacillus subtilis (strain 168): yclP, Petrobactin import ATP-binding protein YclP (P94420; curator inference; PMID:19955416)

Literature: PMID:9613584, PMID:1551849, PMID:1588908
